Organism: Marchantia polymorpha (Common liverwort) (Marchantia aquatica)

Sub-pathway: malonyl-CoA from acetyl-CoA
Step 1 of 1: Acetyl-coenzyme A carboxylase carboxyl transferase subunit beta, chloroplastic, gene accD, UniProt P12217, EC 2.1.3.15
  N(6)-carboxybiotinyl-L-lysyl-[protein] + acetyl-CoA = N(6)-biotinyl-L-lysyl-[protein] + malonyl-CoA [RHEA:54728]
  Cofactors: Zn(2+)
  Location: Plastid, chloroplast stroma
  Function: Component of the acetyl coenzyme A carboxylase (ACC) complex. Biotin carboxylase (BC) catalyzes the carboxylation of biotin on its carrier protein (BCCP) and then the CO(2) group is transferred by the transcarboxylase to acetyl-CoA to form malonyl-CoA.
  Evidence for the pathway: by sequence model

Pathway: malonyl-CoA biosynthesis (lipid metabolism) in Marchantia polymorpha (Common liverwort) (Marchantia aquatica).
